Structures of sperm flagellar doublet microtubules expand the genetic spectrum of male infertility.
Organism: Mus musculus
Type: Gene Ontology causal activity model
Gene products: Cfap107, Cfap126, Cfap141, Cfap144, Cfap161, Cfap20, Cfap210, Cfap276, Cfap45, Cfap52, Cfap53, Cfap68, Cfap77, Cfap90, Cfap95, Cimip2a, Cimip2c, Dusp21, Efcab6, Efhb, Efhc1, Efhc2, Enkur, Mns1, Nme7, Pacrg, Pierce1, Pierce2, Ribc1, Ribc2, Saxo4, Spag8, Spmip10, Spmip11, Spmip5, Spmip6, Spmip8, Spmip9, Tekt1, Tekt2, Tekt3, Tekt4, Tekt5, Tektip1, Tektl1

Other statements:
- Cfap107 (active in axonemal A tubule inner sheath (part of sperm flagellum; part of sperm)) [direct assay: PMID 37295417]
- Cfap126 (active in axonemal B tubule inner sheath (part of sperm flagellum; part of sperm)) [direct assay: PMID 37295417]
- Cfap141 (active in axonemal A tubule inner sheath (part of sperm flagellum; part of sperm)) [direct assay: PMID 37295417]
- Cfap144 (active in axonemal B tubule inner sheath (part of sperm flagellum; part of sperm)) [direct assay: PMID 37295417]
- Cfap161 (active in axonemal A tubule inner sheath (part of sperm flagellum; part of sperm)) [direct assay: PMID 37295417]
- Cfap20 (active in axonemal B tubule inner sheath (part of sperm flagellum; part of sperm)) [direct assay: PMID 37295417]
- Cfap210 (active in axonemal B tubule inner sheath (part of sperm flagellum; part of sperm)) [direct assay: PMID 37295417]
- Cfap276 (active in axonemal B tubule inner sheath (part of sperm flagellum; part of sperm)) [direct assay: PMID 37295417]
- Cfap45 (active in axonemal B tubule inner sheath (part of sperm flagellum; part of sperm)) [direct assay: PMID 37295417]
- Cfap52 (active in axonemal B tubule inner sheath (part of sperm flagellum; part of sperm)) [direct assay: PMID 37295417]
- Cfap53 (active in axonemal A tubule inner sheath (part of sperm flagellum; part of sperm)) [direct assay: PMID 37295417]
- Cfap68 (active in axonemal A tubule inner sheath (part of sperm flagellum; part of sperm)) [direct assay: PMID 37295417]
- Cfap77 (active in axonemal B tubule inner sheath (part of sperm flagellum; part of sperm)) [direct assay: PMID 37295417]
- Cfap90 (active in axonemal B tubule inner sheath (part of sperm flagellum; part of sperm)) [direct assay: PMID 37295417]
- Cfap95 (active in axonemal A tubule inner sheath (part of sperm flagellum; part of sperm)) [direct assay: PMID 37295417]
- Cimip2a (active in axonemal A tubule inner sheath (part of sperm flagellum; part of sperm)) [direct assay: PMID 37295417]
- Cimip2c (active in axonemal A tubule inner sheath (part of sperm flagellum; part of sperm)) [direct assay: PMID 37295417]
- Dusp21 (active in axonemal A tubule inner sheath (part of sperm flagellum; part of sperm)) [direct assay: PMID 37295417]
- Efcab6 (active in axonemal A tubule inner sheath (part of sperm flagellum; part of sperm)) [direct assay: PMID 37295417]
- Efhb (active in axonemal A tubule inner sheath (part of sperm flagellum; part of sperm)) [direct assay: PMID 37295417]
- Efhc1 (active in axonemal A tubule inner sheath (part of sperm flagellum; part of sperm)) [direct assay: PMID 37295417]
- Efhc2 (active in axonemal A tubule inner sheath (part of sperm flagellum; part of sperm)) [direct assay: PMID 37295417]
- Enkur (active in axonemal B tubule inner sheath (part of sperm flagellum; part of sperm)) [direct assay: PMID 37295417]
- Mns1 (active in axonemal A tubule inner sheath (part of sperm flagellum; part of sperm)) [direct assay: PMID 37295417]
- Nme7 (active in axonemal A tubule inner sheath (part of sperm flagellum; part of sperm)) [direct assay: PMID 37295417]
- Pacrg (active in axonemal B tubule inner sheath (part of sperm flagellum; part of sperm)) [direct assay: PMID 37295417]
- Pierce1 (active in axonemal A tubule inner sheath (part of sperm flagellum; part of sperm)) [direct assay: PMID 37295417]
- Pierce2 (active in axonemal A tubule inner sheath (part of sperm flagellum; part of sperm)) [direct assay: PMID 37295417]
- Ribc1 (active in axonemal A tubule inner sheath (part of 9+2 motile cilium; part of trachea epithelium)) [author statement supported by traceable reference: PMID 37295417]
- Ribc1 (active in axonemal A tubule inner sheath (part of sperm flagellum; part of sperm)) [direct assay: PMID 37295417]
- Ribc2 (active in axonemal A tubule inner sheath (part of sperm flagellum; part of sperm)) [direct assay: PMID 37295417]
- Saxo4 (active in axonemal A tubule inner sheath (part of 9+2 motile cilium; part of trachea epithelium)) [author statement supported by traceable reference: PMID 37295417]
- Saxo4 (active in axonemal A tubule inner sheath (part of sperm flagellum; part of sperm)) [direct assay: PMID 37295417]
- Spag8 (active in axonemal A tubule inner sheath (part of sperm flagellum; part of sperm)) [direct assay: PMID 37295417]
- Spmip10 (active in axonemal B tubule inner sheath (part of sperm flagellum; part of sperm)) [direct assay: PMID 37295417]
- Spmip11 (active in axonemal A tubule inner sheath (part of sperm flagellum; part of sperm)) [direct assay: PMID 37295417]
- Spmip5 (active in axonemal A tubule inner sheath (part of sperm flagellum; part of sperm)) [direct assay: PMID 37295417]
- Spmip6 (active in axonemal A tubule inner sheath (part of sperm flagellum; part of sperm)) [direct assay: PMID 37295417]
- Spmip8 (active in axonemal A tubule inner sheath (part of sperm flagellum; part of sperm)) [direct assay: PMID 37295417]
- Spmip9 (active in axonemal A tubule inner sheath (part of sperm flagellum; part of sperm)) [direct assay: PMID 37295417]
- Tekt1 (active in axonemal A tubule inner sheath (part of sperm flagellum; part of sperm)) [direct assay: PMID 37295417]
- Tekt2 (active in axonemal A tubule inner sheath (part of sperm flagellum; part of sperm)) [direct assay: PMID 37295417]
- Tekt3 (active in axonemal A tubule inner sheath (part of sperm flagellum; part of sperm)) [direct assay: PMID 37295417]
- Tekt4 (active in axonemal A tubule inner sheath (part of sperm flagellum; part of sperm)) [direct assay: PMID 37295417]
- Tekt5 (active in axonemal A tubule inner sheath (part of sperm flagellum; part of sperm)) [direct assay: PMID 37295417]
- Tektip1 (active in axonemal A tubule inner sheath (part of sperm flagellum; part of sperm)) [direct assay: PMID 37295417]
- Tektl1 (active in axonemal B tubule inner sheath (part of sperm flagellum; part of sperm)) [direct assay: PMID 37295417]